MRPS18B (Homo sapiens): relations recorded in Comparative Toxicogenomics Database
Pathway Commons computed the links between genes from records about chemicals. Many just mean that two genes share a chemical or a treatment in the cited papers.

MRPS18B has its expression controlled by FGF2 [PMID 37664457]; INS [PMID 28628672].
MRPS18B is affected by 3-isobutyl-1-methyl-7H-xanthine [PMID 28628672]; Bisphenol B [PMID 34186270]; Delta(9)-tetrahydrocannabinol [PMID 29691375]; FR900359 [PMID 37730182]; aristolochic acid A [PMID 33212167]; atrazine [PMID 22378314]; benzo[a]pyrene [PMID 27901495]; bis(2-chloroethyl) sulfide [PMID 12884408]; bisphenol F [PMID 28628672, 34186270]; chromium(6+) [PMID 27793765]; copper(II) sulfate [PMID 19549813]; deoxynivalenol [PMID 31863870, 35307453]; dexamethasone [PMID 28628672]; doxorubicin [PMID 29803840]; indometacin [PMID 28628672]; ivermectin [PMID 32959892]; lipopolysaccharide [PMID 31059760]; nickel sulfate [PMID 22714537]; paclitaxel [PMID 15907983]; paracetamol [PMID 21420995, 25704631, 31059760]; potassium chromate [PMID 22714537]; ribonucleotide; sodium arsenite [PMID 22714537, 29361514]; temozolomide [PMID 31758290]; thapsigargin [PMID 22378314].
MRPS18B is affected by trichostatin A [PMID 28542535]; tunicamycin [PMID 22378314, 29453283].